Possible Homo sapiens genes, matched automatically to the figure's text: VPS35, SYNJ1, GAK, WDR45, PINK1, ATP13A2, SYT11, FBXO7, SMPD1

Caption: Parkinson's disease genes and their possible involvement in autophagy and endolysosomal pathway.
Paper: The LRRK2–macroautophagy axis and its relevance to Parkinson's disease. Claudia Manzoni. Biochem Soc Trans. 2017 Feb 8;45(1):155-162. PMC5310720, F1
Pathway figure: PD genes and autophagy-endolysosomal pathway(s)
